Acetyl-CoA biosynthesis in Yersinia pestis bv. Antiqua (strain Angola)

Class: Metabolic intermediate biosynthesis

Sub-pathway: acetyl-CoA from acetate
Step 1 of 2: Acetate kinase, gene ackA (YpAngola_A1825), UniProt A9R6M9, EC 2.7.2.1
  acetate + ATP = acetyl phosphate + ADP [RHEA:11352]
  Cofactors: Mg(2+), Mn(2+)
  Location: Cytoplasm
  Function: Catalyzes the formation of acetyl phosphate from acetate and ATP. Can also catalyze the reverse reaction.
  Evidence for the pathway: by sequence model
